Automatic matches of the figure's words to Homo sapiens gene names (unchecked): AGT, ACE2, ACE, APLN, AGTR1
Automatic matches of the figure's words to Mus musculus gene names (unchecked): Agt, Ace2, Ace, Apln, Ang3, Ang2, Ang4, Ang5, Ang6

Caption: Changes in expression of genes with functions in the RAAS system. (a) Genes with essential functions in RAAS and RNA-seq identified MetS vs LD changes in expression: angiotensin receptor (AGTR1), angiotensin (AGT), angiotensin converting enzyme (ACE) and (ACE2), apelin (APLN). The RNA-seq bar diagrams are shown in blue for LD (n = 4 pigs) and red for MetS (n = 4 pigs); the gene identity and the P values are shown on top of the bar diagrams next to the individual genes’ abbreviation; data are presented in relative units (R.U.) as shown on the verticals; values in all bar diagrams are means ± SD; p = 0.050. (b) The pie chart presents the ACE/ACE2 ratio of mRNA content: blue for LD (17.3 ± 3.1) and brown for MetS (33.6 ± 2.5). (c) The RAAS pathway diagram shows in pink the genes that are significantly upregulated in MetS; downregulated in MetS are in blue. The single red up-arrows show upregulated enzymes; double red down-arrow show downregulated enzymes. (d) The porcine respiratory coronavirus (PRCV) receptor aminopeptidase N (APN) expression in LD and MetS (p = 0.041); the diagram on right represent the PRCV binding to ANP.
Paper: The cardiac molecular setting of metabolic syndrome in pigs reveals disease susceptibility and suggests mechanisms that exacerbate COVID-19 outcomes in patients. Olivia Ziegler, et al. Sci Rep. 2021;11:19752. PMC8492658, F6
Pathway figure: Cardiac molecular setting of metabolic syndrome in pigs reveals disease susceptibility and suggests mechanisms that exacerbate COVID-19 outcomes in patients
